Pathway: geranyl diphosphate biosynthesis
Organism: Bos taurus (Bovine)

Class: Isoprenoid biosynthesis

Sub-pathway: geranyl diphosphate from dimethylallyl diphosphate and isopentenyl diphosphate
Step 1 of 1: Farnesyl pyrophosphate synthase, gene FDPS, UniProt Q8WMY2, EC 2.5.1.10, 2.5.1.1
  isopentenyl diphosphate + dimethylallyl diphosphate = (2E)-geranyl diphosphate + diphosphate [RHEA:22408]
  isopentenyl diphosphate + (2E)-geranyl diphosphate = (2E,6E)-farnesyl diphosphate + diphosphate [RHEA:19361]
  Cofactors: Mg(2+)
  Regulation: Inactivated by interferon-induced RSAD2. This inactivation may result of disruption of lipid rafts at the plasma membrane, and thus have an antiviral effect since many enveloped viruses need lipid rafts to bud efficiently out of the cell (By similarity).
  Location: Cytoplasm
Step 1 of 1: Geranylgeranyl pyrophosphate synthase, gene GGPS1, UniProt P56966, EC 2.5.1.-, 2.5.1.1, 2.5.1.29, 2.5.1.10
  isopentenyl diphosphate + dimethylallyl diphosphate = (2E)-geranyl diphosphate + diphosphate [RHEA:22408]
  isopentenyl diphosphate + (2E)-geranyl diphosphate = (2E,6E)-farnesyl diphosphate + diphosphate [RHEA:19361]
  isopentenyl diphosphate + (2E,6E)-farnesyl diphosphate = (2E,6E,10E)-geranylgeranyl diphosphate + diphosphate [RHEA:17653]
  Cofactors: Mg(2+)
  Location: Cytoplasm. Cytoplasm, perinuclear region. Cytoplasm, myofibril, sarcomere, Z line
  Function: Catalyzes the trans-addition of the three molecules of IPP onto DMAPP to form geranylgeranyl pyrophosphate, an important precursor of carotenoids and geranylated proteins.
